Pathway figure: Na+/K+−ATPase signaling pathway
Paper: The role of Na,K-ATPase in lung diseases (Review). Zhenyu Liu, et al. Mol Med Rep. 2025 Nov;32(5). PMC12409250, F1

Caption: Schematic illustration of Na+/K+−ATPase signaling pathway. Na+/K+−ATPase acts as an ion pump and signal transducer, triggering lung inflammation. The binding of ouabain to Na+/K+−ATPase signalosome located in caveolae transduces signals to multiple pathways. Ouabain binding to the Na+/K+-ATPase activates Src and PLC which, in turn, evokes transactivation of EGFR and, together with the recruitment of adaptor proteins and Ras, leads to the activation of Ras-Raf-MAPK/ERK1/2 signaling pathway and intracellular Ca2+ waves. Ras-Raf-MAPK/ERK1/2 signaling pathway can activate NF-κB. NF-κB activation by ouabain induces the expression of pro-inflammatory genes. The activation of the Ras-Raf-MAPK cascade reaction triggers mitochondria to produce ROS. The activation of ROS and enhanced Ca2+ activates NF-κB, leading to the activation of the immune system, cell proliferation and apoptosis. Ouabain can also induce the physical interaction between Na+/K+−ATPase and inositol triphosphate receptor, triggering intracellular Ca2+ waves. Moreover, the binding of ouabain to Na+/K+−ATPase also stimulates PI3K. ROS release stimulates AKT and NF-κB activation. AKT can activate PI3K and NF-κB or be phosphorylated by PI3K, essential to inflammation. However, the type of reaction depends on the cell type, glycoside concentration and exposure time. Src, non-receptor tyrosine kinases; PLC, phospholipase C; ROS, reactive oxygen species; PIP, phosphatidylinositol (3,4,5)-trisphosphate
